Curated chemical-gene interactions, Comparative Toxicogenomics Database (part 18 of 18)
Organism: Homo sapiens

- IL6 protein promotes the reaction [the compound results in increased micronucleus organization], in MCF-7 Cells (PMID 31515600)
- IL6 protein promotes the reaction [the compound results in increased micronucleus organization], in Mammary Glands, Human, Cell Line, Tumor (PMID 31515600)
- naphthalene inhibits the reaction [the compound results in increased micronucleus organization], in Hep G2 Cells (PMID 29502740)
- [phenanthrene co-treated with naphthalene] inhibits the reaction [the compound results in increased micronucleus organization], in Hep G2 Cells (PMID 29502740)
- phenanthrene inhibits the reaction [the compound results in increased micronucleus organization], in Hep G2 Cells (PMID 29502740)
- [pyrene co-treated with naphthalene] inhibits the reaction [the compound results in increased micronucleus organization], in Hep G2 Cells (PMID 29502740)
- TNF protein promotes the reaction [the compound results in increased micronucleus organization], in HCT116 Cells (PMID 33961948)
- the compound affects mitotic cell cycle process, in Hep G2 Cells (PMID 29502740)
- the compound affects mitotic cell cycle process, in Bronchi, Epithelial Cells, Cell Line (PMID 30020114)
- the compound affects mitotic cell cycle process, in Lymphocytes, Cell Line, Transformed (PMID 32497684)
- [the compound affects mitotic cell cycle process] which results in decreased mitotic G1 phase, in Lymphocytes, Cell Line, Transformed (PMID 32497684)
- [the compound affects mitotic cell cycle process] which results in increased mitotic S phase, in Bronchi, Epithelial Cells, Cell Line (PMID 30020114)
- [Cadmium Chloride co-treated with the compound] affects mitotic cell cycle process, in Hep G2 Cells (PMID 29502740)
- [Cadmium Chloride co-treated with the compound co-treated with lead acetate] affects mitotic cell cycle process, in Hep G2 Cells (PMID 29502740)
- Folic Acid affects the reaction [[the compound affects mitotic cell cycle process] which results in increased mitotic S phase], in Bronchi, Epithelial Cells, Cell Line (PMID 30020114)
- [lead acetate co-treated with the compound] affects mitotic cell cycle process, in Hep G2 Cells (PMID 29502740)
- [sodium arsenite co-treated with the compound] affects mitotic cell cycle process, in Hep G2 Cells (PMID 29502740)
- [sodium arsenite co-treated with the compound co-treated with Cadmium Chloride] affects mitotic cell cycle process, in Hep G2 Cells (PMID 29502740)
- [sodium arsenite co-treated with the compound co-treated with lead acetate] affects mitotic cell cycle process, in Hep G2 Cells (PMID 29502740)
- [the compound results in increased negative regulation of mitotic cell cycle] which results in decreased mitotic G1 phase, in HT29 Cells (PMID 33411230)
- [the compound results in increased negative regulation of mitotic cell cycle] which affects mitotic S phase, in HT29 Cells (PMID 33411230)
- METTL3 protein promotes the reaction [[sodium arsenite co-treated with the compound] results in increased mRNA methylation], in Lung, Bronchi, Epithelial Cells, Cell Line (PMID 37972769)
- [sodium arsenite co-treated with the compound] results in increased mRNA methylation, in Lung, Bronchi, Epithelial Cells, Cell Line (PMID 37972769)
- alpha-naphthoflavone inhibits the reaction [the compound results in decreased myotube differentiation], in Muscle, Skeletal, Cells, Cultured (PMID 24431215)
- the compound results in decreased myotube differentiation, in Muscle, Skeletal, Cells, Cultured (PMID 24431215)
- Fulvestrant inhibits the reaction [the compound results in decreased myotube differentiation], in Muscle, Skeletal, Cells, Cultured (PMID 24431215)
- [the compound co-treated with Butyric Acid] results in increased N-acetyltransferase activity, in HT29 Cells (PMID 30439556)
- [the compound co-treated with Butyric Acid] results in increased N-acetyltransferase activity, in HCT116 Cells (PMID 30439556)
- the compound affects ncRNA metabolic process, in Lung, Epithelial Cells, Cell Line, Transformed (PMID 24084393)
- the compound results in increased negative regulation of apoptotic process, in Tongue, Cell Line, Tumor (PMID 35870112)
- [the compound co-treated with Calcitriol] results in increased negative regulation of cell population proliferation, in U937 Cells (PMID 29524502)
- [the compound co-treated with Calcitriol] results in increased negative regulation of cell population proliferation, in THP-1 Cells (PMID 29524502)
- the compound results in increased negative regulation of cell population proliferation, in Alveolar Epithelial Cells, Cell Line (PMID 29526570)
- the compound results in increased negative regulation of cell population proliferation, in Embryoid Bodies (PMID 30659931)
- the compound results in increased negative regulation of chromosome segregation, in Bronchi, Epithelial Cells, Cell Line (PMID 29126329)
- the compound results in increased negative regulation of DNA-binding transcription factor activity, in Osteoblasts, Cell Line, Tumor (PMID 26022396)
- [the compound results in increased negative regulation of DNA-binding transcription factor activity] which results in decreased susceptibility to Dihydrotestosterone, in Osteoblasts, Cell Line, Tumor (PMID 26022396)
- the compound results in increased negative regulation of epithelial to mesenchymal transition, in Embryoid Bodies (PMID 30659931)
- [the compound co-treated with eupatorin-5-methyl ether] results in increased negative regulation of mitotic cell cycle, in MCF-7 Cells (PMID 23994263)
- the compound metabolite results in increased negative regulation of mitotic cell cycle, in Lymphocytes, Cell Line (PMID 32087850)
- the compound results in increased negative regulation of mitotic cell cycle, in MCF-7 Cells (PMID 26148868)
- the compound results in increased negative regulation of mitotic cell cycle, in Trophoblasts, Cell Line, Tumor (PMID 26657896)
- the compound results in increased negative regulation of mitotic cell cycle, in HT29 Cells (PMID 33411230)
- the compound results in increased negative regulation of superoxide dismutase activity, in Alveolar Epithelial Cells, Cell Line (PMID 29526570)
- the compound results in increased nitric oxide biosynthetic process, in Keratinocytes, Cell Line (PMID 24685774)
- [2-(4-morpholinyl)-8-phenyl-4H-1-benzopyran-4-one co-treated with the compound] results in increased nitric oxide transport, in Hepatocytes, Cell Line, Extracellular Space (PMID 30726812)
- [[2-(4-morpholinyl)-8-phenyl-4H-1-benzopyran-4-one co-treated with the compound] results in increased nitric oxide transport] which results in increased export of Nitric Oxide, in Hepatocytes, Cell Line, Extracellular Space (PMID 30726812)
- the compound results in increased nitric oxide transport, in Hepatocytes, Cell Line, Extracellular Space (PMID 30726812)
- [the compound results in increased nitric oxide transport] which results in increased export of Nitric Oxide, in Hepatocytes, Cell Line, Extracellular Space (PMID 30726812)
- IGF1 protein inhibits the reaction [the compound results in increased nitric oxide transport], in Hepatocytes, Cell Line, Extracellular Space (PMID 30726812)
- IGF1 protein inhibits the reaction [[the compound results in increased nitric oxide transport] which results in increased export of Nitric Oxide], in Hepatocytes, Cell Line, Extracellular Space (PMID 30726812)
- [CXCL8 protein co-treated with the compound] results in increased nucleotide-excision repair, in Lung, Epithelial Cells, Cell Line, Transformed (PMID 28238931)
- the compound results in increased plasma membrane fusion, in Trophoblasts, Cell Line, Tumor (PMID 24361490)
- pifithrin inhibits the reaction [the compound results in increased plasma membrane fusion], in Trophoblasts, Cell Line, Tumor (PMID 24361490)
- 2-(4-morpholinyl)-8-phenyl-4H-1-benzopyran-4-one promotes the reaction [the compound results in decreased plasma membrane organization], in Hepatocytes, Cell Line (PMID 30726812)
- the compound results in decreased plasma membrane organization, in Hepatocytes, Cell Line (PMID 30726812)
- IGF1 protein inhibits the reaction [the compound results in decreased plasma membrane organization], in Hepatocytes, Cell Line (PMID 30726812)
- Acetylcysteine inhibits the reaction [[the compound co-treated with Calcitriol] results in increased positive regulation of apoptotic process], in THP-1 Cells (PMID 29524502)
- [the compound co-treated with Calcitriol] results in increased positive regulation of apoptotic process, in U937 Cells (PMID 29524502)
- [the compound co-treated with Calcitriol] results in increased positive regulation of apoptotic process, in THP-1 Cells (PMID 29524502)
- the compound results in increased positive regulation of apoptotic process, in U937 Cells (PMID 29524502)
- the compound results in increased positive regulation of apoptotic process, in THP-1 Cells (PMID 29524502)
- the compound results in increased positive regulation of apoptotic process, in Embryoid Bodies (PMID 30659931)
- Calcitriol promotes the reaction [the compound results in increased positive regulation of apoptotic process], in U937 Cells (PMID 29524502)
- Calcitriol promotes the reaction [the compound results in increased positive regulation of apoptotic process], in THP-1 Cells (PMID 29524502)
- SERPINE1 protein promotes the reaction [[the compound co-treated with Calcitriol] results in increased positive regulation of apoptotic process], in THP-1 Cells (PMID 29524502)
- the compound results in increased positive regulation of BMP signaling pathway, in Mammary Glands, Human, Epithelial Cells, Stem Cells, Cell Line (PMID 27740625)
- 2-methyl-2H-pyrazole-3-carboxylic acid (2-methyl-4-o-tolylazophenyl)amide inhibits the reaction [the compound results in increased positive regulation of cell migration], in MDA-MB-231 Cells (PMID 30294794)
- the compound affects positive regulation of cell migration, in Bronchi, Epithelial Cells, Cell Line (PMID 23333640)
- [the compound co-treated with sodium arsenite] results in increased positive regulation of cell migration, in MDA-MB-231 Cells (PMID 38602648)
- the compound results in increased positive regulation of cell migration, in MDA-MB-231 Cells (PMID 30294794)
- the compound results in increased positive regulation of cell migration, in Tongue, Cell Line, Tumor (PMID 35870112)
- EPAS1 protein affects the reaction [sodium arsenite promotes the reaction [the compound affects positive regulation of cell migration]], in Bronchi, Epithelial Cells, Cell Line (PMID 23333640)
- sodium arsenite promotes the reaction [the compound affects positive regulation of cell migration], in Bronchi, Epithelial Cells, Cell Line (PMID 23333640)
- the compound inhibits the reaction [BMP2 protein results in increased positive regulation of cell population proliferation], in Mammary Glands, Human, Epithelial Cells, Stem Cells, Cell Line (PMID 27740625)
- the compound results in decreased positive regulation of cell population proliferation, in Trophoblasts, Cell Line, Tumor (PMID 26657896)
- the compound results in increased positive regulation of cell population proliferation, in Lung, Epithelial Cells, Cell Line (PMID 27901495)
- the compound results in increased positive regulation of cell population proliferation, in Tongue, Cell Line, Tumor (PMID 35870112)
- METTL3 protein promotes the reaction [[sodium arsenite co-treated with the compound] results in increased positive regulation of cell population proliferation], in Lung, Bronchi, Epithelial Cells, Cell Line (PMID 37972769)
- [Soot co-treated with the compound] affects positive regulation of cell population proliferation, in Endothelial Cells, Cell Line (PMID 24464499)
- the compound results in increased positive regulation of centrosome duplication, in Bronchi, Epithelial Cells, Cell Line (PMID 29126329)
- the compound results in increased positive regulation of cytosolic calcium ion concentration, in Trophoblasts, Cell Line, Tumor (PMID 26657896)
- the compound results in increased positive regulation of DNA-binding transcription factor activity, in Osteoblasts, Cell Line, Tumor (PMID 26022396)
- the compound results in increased positive regulation of execution phase of apoptosis, in Alveolar Epithelial Cells, Cell Line (PMID 29526570)
- the compound results in decreased positive regulation of histone H4 acetylation, in MCF-7 Cells (PMID 26149760)
- the compound results in increased positive regulation of intracellular estrogen receptor signaling pathway, in Osteoblasts, Cell Line, Tumor (PMID 26022396)
- [the compound co-treated with 2-amino-1-methyl-6-phenylimidazo(4,5-b)pyridine] results in decreased positive regulation of mitotic cell cycle, in Precursor Cells, B-Lymphoid, Cell Line (PMID 26091049)
- the compound promotes the reaction [Calcitriol results in increased positive regulation of monocyte differentiation], in U937 Cells (PMID 29524502)
- the compound promotes the reaction [Calcitriol results in increased positive regulation of monocyte differentiation], in THP-1 Cells (PMID 29524502)
- the compound results in increased positive regulation of reactive oxygen species biosynthetic process, in Alveolar Epithelial Cells, Cell Line (PMID 29526570)
- the compound results in increased positive regulation of reactive oxygen species biosynthetic process, in Bronchi, Epithelial Cells (PMID 32890658)
- the compound results in increased positive regulation of reactive oxygen species metabolic process, in Lung, Epithelial Cells, Cell Line (PMID 24664296)
- Curcumin inhibits the reaction [the compound results in increased positive regulation of reactive oxygen species metabolic process], in Lung, Epithelial Cells, Cell Line (PMID 24664296)
- Vitamin E inhibits the reaction [the compound results in increased positive regulation of reactive oxygen species metabolic process], in Lung, Epithelial Cells, Cell Line (PMID 24664296)
- [the compound co-treated with Calcitriol] results in increased positive regulation of superoxide anion generation, in U937 Cells (PMID 29524502)
- [the compound co-treated with Calcitriol] results in increased positive regulation of superoxide anion generation, in THP-1 Cells (PMID 29524502)
- the compound inhibits the reaction [CXCL12 protein results in increased positive regulation of T cell chemotaxis], in T-Lymphocytes (PMID 30453624)
- the compound inhibits the reaction [CXCL12 protein results in increased positive regulation of T cell extravasation], in T-Lymphocytes (PMID 30453624)
- the compound results in increased positive regulation of transcription from RNA polymerase II promoter in response to endoplasmic reticulum stress, in Osteoblasts, Cell Line, Tumor (PMID 26022396)
- [bisphenol A co-treated with 2,4,5,2',4',5'-hexachlorobiphenyl co-treated with the compound co-treated with perfluorooctane sulfonic acid] affects progesterone metabolic process, in Granulosa Cells, Cell Line (PMID 34929288)
- [[bisphenol A co-treated with 2,4,5,2',4',5'-hexachlorobiphenyl co-treated with the compound co-treated with perfluorooctane sulfonic acid] affects progesterone metabolic process] which results in increased abundance of Progesterone, in Granulosa Cells, Cell Line (PMID 34929288)
- the compound results in decreased progesterone receptor signaling pathway, in Osteoblasts, Cell Line, Tumor (PMID 26022396)
- [the compound results in decreased progesterone receptor signaling pathway] which results in decreased susceptibility to 16 alpha-ethyl-21-hydroxy-19-nor-4-pregnene-3,20-dione, in Osteoblasts, Cell Line, Tumor (PMID 26022396)
- the compound results in increased protein aggregate center assembly, in Liver, Cell Line, Spheroids, Cellular (PMID 36941454)
- the compound affects protein import into nucleus, in Bronchi, Epithelial Cells, Cell Line, Transformed (PMID 32062438)
- [the compound affects protein import into nucleus] which results in increased import of AHR protein, in Bronchi, Epithelial Cells, Cell Line, Transformed (PMID 32062438)
- the compound promotes the reaction [[[sodium arsenite results in increased abundance of Arsenic] which affects protein import into nucleus] which results in increased import of AHR protein], in Bronchi, Epithelial Cells, Cell Line, Transformed (PMID 32062438)
- [sodium arsenite results in increased abundance of Arsenic] promotes the reaction [[the compound affects protein import into nucleus] which results in increased import of AHR protein], in Bronchi, Epithelial Cells, Cell Line, Transformed (PMID 32062438)
- 2-(4-morpholinyl)-8-phenyl-4H-1-benzopyran-4-one promotes the reaction [the compound results in increased pyroptosis], in Hepatocytes, Cell Line, Extracellular Space (PMID 30726812)
- the compound results in increased pyroptosis, in Hepatocytes, Cell Line, Extracellular Space (PMID 30726812)
- IGF1 protein inhibits the reaction [the compound results in increased pyroptosis], in Hepatocytes, Cell Line, Extracellular Space (PMID 30726812)
- the compound results in increased reactive oxygen species biosynthetic process, in Endometrium, Cell Line, Tumor (PMID 30236600)
- the compound results in increased reactive oxygen species biosynthetic process, in Hep G2 Cells (PMID 31830554)
- [the compound results in increased reactive oxygen species biosynthetic process] which results in increased abundance of Reactive Oxygen Species, in Hep G2 Cells (PMID 31830554)
- AHR protein affects the reaction [[the compound affects reactive oxygen species metabolic process] which results in increased abundance of Reactive Oxygen Species], in Lung, Epithelial Cells, Cell Line, Mitochondria (PMID 33421718)
- alizarin inhibits the reaction [[the compound affects reactive oxygen species metabolic process] which results in increased abundance of Reactive Oxygen Species], in Lung, Epithelial Cells, Cell Line, Mitochondria (PMID 33421718)
- alizarin inhibits the reaction [[the compound affects reactive oxygen species metabolic process] which results in increased abundance of Reactive Oxygen Species], in Lung, Epithelial Cells, Cell Line, Intracellular Space (PMID 37515497)
- alvocidib inhibits the reaction [[the compound affects reactive oxygen species metabolic process] which results in increased abundance of Reactive Oxygen Species], in Lung, Epithelial Cells, Cell Line, Intracellular Space (PMID 37515497)
- the compound affects reactive oxygen species metabolic process, in Lung, Epithelial Cells, Cell Line, Mitochondria (PMID 33421718)
- the compound affects reactive oxygen species metabolic process, in Lung, Epithelial Cells, Cell Line, Intracellular Space (PMID 33421718, 37515497)
- [the compound affects reactive oxygen species metabolic process] which results in increased abundance of Reactive Oxygen Species, in Lung, Epithelial Cells, Cell Line, Mitochondria (PMID 33421718)
- [the compound affects reactive oxygen species metabolic process] which results in increased abundance of Reactive Oxygen Species, in Lung, Epithelial Cells, Cell Line, Intracellular Space (PMID 33421718, 37515497)
- the compound results in increased reactive oxygen species metabolic process, in Keratinocytes, Cell Line (PMID 24685774)
- the compound results in increased reactive oxygen species metabolic process, in Keratinocytes, Cells, Cultured (PMID 25680693)
- the compound results in increased reactive oxygen species metabolic process, in Breast, Epithelial Cells, Cell Line, Transformed (PMID 25724548)
- the compound results in increased reactive oxygen species metabolic process, in MCF-7 Cells (PMID 25724548)
- cynaropicrin inhibits the reaction [the compound results in increased reactive oxygen species metabolic process], in Keratinocytes, Cells, Cultured (PMID 25680693)
- CYP1A1 protein affects the reaction [[the compound affects reactive oxygen species metabolic process] which results in increased abundance of Reactive Oxygen Species], in Lung, Epithelial Cells, Cell Line, Intracellular Space (PMID 37515497)
- MitoTEMPO inhibits the reaction [[the compound affects reactive oxygen species metabolic process] which results in increased abundance of Reactive Oxygen Species], in Lung, Epithelial Cells, Cell Line, Mitochondria (PMID 33421718)
- Resveratrol inhibits the reaction [[the compound affects reactive oxygen species metabolic process] which results in increased abundance of Reactive Oxygen Species], in Lung, Epithelial Cells, Cell Line, Intracellular Space (PMID 33421718)
- Resveratrol inhibits the reaction [[the compound affects reactive oxygen species metabolic process] which results in increased abundance of Reactive Oxygen Species], in Lung, Epithelial Cells, Cell Line, Mitochondria (PMID 33421718)
- THZ1 compound inhibits the reaction [[the compound affects reactive oxygen species metabolic process] which results in increased abundance of Reactive Oxygen Species], in Lung, Epithelial Cells, Cell Line, Intracellular Space (PMID 37515497)
- wogonin inhibits the reaction [[the compound affects reactive oxygen species metabolic process] which results in increased abundance of Reactive Oxygen Species], in Lung, Epithelial Cells, Cell Line, Intracellular Space (PMID 37515497)
- the compound results in increased regulation of cell cycle, in Lung, Epithelial Cells, Cell Line (PMID 24664296)
- Curcumin inhibits the reaction [the compound results in increased regulation of cell cycle], in Lung, Epithelial Cells, Cell Line (PMID 24664296)
- Vitamin E inhibits the reaction [the compound results in increased regulation of cell cycle], in Lung, Epithelial Cells, Cell Line (PMID 24664296)
- the compound affects regulation of type II interferon production, in Jurkat Cells (PMID 22562770)
- the compound results in increased SMAD protein signal transduction, in Mammary Glands, Human, Epithelial Cells, Stem Cells, Cell Line (PMID 27740625)
- AHR protein inhibits the reaction [the compound promotes the reaction [[sodium arsenite results in increased abundance of Arsenic] which results in increased stem cell fate specification]], in Bronchi, Epithelial Cells, Cell Line, Transformed (PMID 32062438)
- the compound promotes the reaction [[sodium arsenite results in increased abundance of Arsenic] which results in increased stem cell fate specification], in Bronchi, Epithelial Cells, Cell Line, Transformed (PMID 32062438)
- the compound results in increased stem cell fate specification, in Bronchi, Epithelial Cells, Cell Line, Transformed (PMID 32062438)
- SOCS3 protein inhibits the reaction [[sodium arsenite results in increased abundance of Arsenic] promotes the reaction [the compound results in increased stem cell fate specification]], in Bronchi, Epithelial Cells, Cell Line, Transformed (PMID 32062438)
- [sodium arsenite results in increased abundance of Arsenic] promotes the reaction [the compound results in increased stem cell fate specification], in Bronchi, Epithelial Cells, Cell Line, Transformed (PMID 32062438)
- [the compound co-treated with schizandrin B] results in increased superoxide dismutase activity, in Trophoblasts, Cell Line (PMID 25946486)
- the compound results in increased superoxide dismutase activity, in Hep G2 Cells (PMID 31830554)
- NFE2L2 mutant form inhibits the reaction [[the compound co-treated with schizandrin B] results in increased superoxide dismutase activity], in Trophoblasts, Cell Line (PMID 25946486)
- the compound results in decreased telomerase activity, in Adipose Tissue, Mesenchymal Stem Cells, Cells, Cultured (PMID 35151814)
- [the compound results in decreased telomerase activity] which results in decreased activity of TERT protein, in Adipose Tissue, Mesenchymal Stem Cells, Cells, Cultured (PMID 35151814)
- [the compound affects triglyceride homeostasis] which results in increased abundance of Triglycerides (PMID 37019984)
- the compound inhibits the reaction [Estradiol inhibits the reaction [[Oleic Acid affects triglyceride metabolic process] which results in increased abundance of Triglycerides]], in Hep G2 Cells (PMID 31730885)
- the compound results in decreased trophoblast cell migration, in Placenta, Cell Line, Transformed (PMID 26359795)
- pyrazolanthrone inhibits the reaction [the compound results in decreased trophoblast cell migration], in Placenta, Cell Line, Transformed (PMID 26359795)
- U 0126 inhibits the reaction [the compound results in decreased trophoblast cell migration], in Placenta, Cell Line, Transformed (PMID 26359795)
- [[Coke results in increased abundance of Air Pollutants, Occupational] which results in increased abundance of the compound] which results in decreased visual perception (PMID 31730894)
- the compound results in increased wound healing, spreading of cells, in Lung, Cell Line, Tumor (PMID 29746904)
- the compound results in increased wound healing, spreading of cells, in A549 Cells (PMID 31778776)
- LINC00673 affects the reaction [the compound results in increased wound healing, spreading of cells], in A549 Cells (PMID 31778776)
- TGIF1 protein affects the reaction [the compound results in increased wound healing, spreading of cells], in Lung, Cell Line, Tumor (PMID 29746904)
- [the compound co-treated with 2-amino-1-methyl-6-phenylimidazo(4,5-b)pyridine] results in increased xenobiotic metabolic process, in Precursor Cells, B-Lymphoid, Cell Line (PMID 26091049)
- the compound results in increased xenobiotic metabolic process, in Precursor Cells, B-Lymphoid, Cell Line (PMID 26091049)

Compound: Benzo(a)pyrene (MeSH D001564)
